Regulation of the TLR signaling by SMAD6-SMURF1 (Human)
GO-CAM causal activity model. Organism: Homo sapiens.

Steps, upstream to downstream:
1. cytokine activity, enabled by TGFB1 [PMID 26572508]
   occurs in: extracellular region [PMID 19734317]
   part of: negative regulation of MyD88-dependent toll-like receptor signaling pathway [PMID 21897371]
   indirectly positively regulates (+) step 2 (SMAD6 ubiquitin-like ligase-substrate adaptor activity) [PMID 21897371]
2. ubiquitin-like ligase-substrate adaptor activity, enabled by SMAD6 [PMID 21897371]
   input: SMURF1 [PMID 21897371]; MYD88 [PMID 21897371]
   occurs in: cytoplasm [PMID 21897371]
   part of: proteasome-mediated ubiquitin-dependent protein catabolic process (part of negative regulation of MyD88-dependent toll-like receptor signaling pathway) [PMID 21897371]
   directly positively regulates (+) step 4 (SMURF1 ubiquitin protein ligase activity) [PMID 19561075]
   indirectly positively regulates (+) step 3 (SMURF2 ubiquitin protein ligase activity) [PMID 21897371]
3. ubiquitin protein ligase activity, enabled by SMURF2 [PMID 21897371]
   input: MYD88 [PMID 21897371]
   occurs in: cytoplasm [PMID 21897371]
   part of: proteasome-mediated ubiquitin-dependent protein catabolic process (part of negative regulation of MyD88-dependent toll-like receptor signaling pathway) [PMID 21897371]
   directly negatively regulates (-) step 5 (MYD88 signaling adaptor activity) [PMID 21897371]
4. ubiquitin protein ligase activity, enabled by SMURF1 [PMID 21897371]
   input: MYD88 [PMID 21897371]
   occurs in: cytoplasm [PMID 21897371]
   part of: proteasome-mediated ubiquitin-dependent protein catabolic process (part of negative regulation of MyD88-dependent toll-like receptor signaling pathway) [PMID 21897371]
   directly negatively regulates (-) step 5 (MYD88 signaling adaptor activity) [PMID 21897371]
5. signaling adaptor activity, enabled by MYD88 [PMID 16751103]
   occurs in: cytoplasm [PMID 9430229]
   part of: toll-like receptor 4 signaling pathway [PMID 16751103]

Gene products: MYD88, SMAD6, SMURF1, SMURF2, TGFB1